MNXR200570: reaction in the MetaNetX namespace

Reaction: 6-phospho-beta-D-glucosaminyl-(1->4)-N-acetyl-D-glucosamine (MNXM1560163) + acetate (MNXM26) = diacetylchitobiose-6'-phosphate (MNXM726813) + H2O (WATER)
Mass and charge balanced.
Compounds:
- 6-phospho-beta-D-glucosaminyl-(1->4)-N-acetyl-D-glucosamine (MNXM1560163; metacycM:CPD0-2705), C14H26N2O13P, charge -1, SMILES CC(=O)N[C@H]1C(O)O[C@H](CO)[C@@H](O[C@@H]2O[C@H](COP(=O)([O-])[O-])[C@@H](O)[C@H](O)[C@H]2[NH3+])[C@@H]1O
- acetate (MNXM26; chebi:30089), C2H3O2, charge -1, SMILES CC(=O)[O-]
- diacetylchitobiose-6'-phosphate (MNXM726813; chebi:64883), C16H27N2O14P, charge -2, SMILES CC(=O)N[C@H]1[C@H](O[C@H]2[C@H](O)[C@@H](NC(C)=O)C(O)O[C@@H]2CO)O[C@H](COP(=O)([O-])[O-])[C@@H](O)[C@@H]1O
- H2O (WATER; mnx:WATER), H2O, charge 0, SMILES [H]O[H]
EC numbers: 3.5.1

The same reaction in each source database:
- MetaCyc RXN0-7391: N,N'-diacetylchitobiose 6'-phosphate + H2O => 6-phospho-beta-D-glucosaminyl-(1->4)-N-acetyl-D-glucosamine + acetate
